Organism: Debaryomyces hansenii (strain ATCC 36239 / CBS 767 / BCRC 21394 / JCM 1990 / NBRC 0083 / IGC 2968) (Yeast) (Torulaspora hansenii)

Member: Chitobiosyldiphosphodolichol beta-mannosyltransferase, gene ALG1 (DEHA2D10516g), UniProt Q6BS98, EC 2.4.1.142
  an N,N'-diacetylchitobiosyl-diphospho-di-trans,poly-cis-dolichol + GDP-alpha-D-mannose => a beta-D-Man-(1->4)-beta-D-GlcNAc-(1->4)-alpha-D-GlcNAc-diphospho-di-trans,poly-cis-dolichol + GDP + H(+) [RHEA:13865]
  Location: Endoplasmic reticulum membrane; Single-pass membrane protein
  Function: Participates in the formation of the lipid-linked precursor oligosaccharide for N-glycosylation. Involved in assembling the dolichol-pyrophosphate-GlcNAc(2)-Man(5) intermediate on the cytoplasmic surface of the ER.
  Evidence for the pathway: by similarity
Member: Dol-P-Glc:Glc(2)Man(9)GlcNAc(2)-PP-Dol alpha-1,2-glucosyltransferase, gene ALG10 (DEHA2B14520g), UniProt Q6BW42, EC 2.4.1.256
  an alpha-D-Glc-(1->3)-alpha-D-Glc-(1->3)-alpha-D-Man-(1->2)-alpha-D-Man-(1->2)-alpha-D-Man-(1->3)-[alpha-D-Man-(1->2)-alpha-D-Man-(1->3)-[alpha-D-Man-(1->2)-alpha-D-Man-(1->6)]-alpha-D-Man-(1->6)]-beta-D-Man-(1->4)-beta-D-GlcNAc-(1->4)-alpha-D-GlcNAc-diphospho-di-trans,poly-cis-dolichol + a di-trans,poly-cis-dolichyl beta-D-glucosyl phosphate => a alpha-D-Glc-(1->2)-alpha-D-Glc-(1->3)-alpha-D-Glc-(1->3)-alpha-D-Man-(1->2)-alpha-D-Man-(1->2)-alpha-D-Man-(1->3)-[alpha-D-Man-(1->2)-alpha-D-Man-(1->3)-[alpha-D-Man-(1->2)-alpha-D-Man-(1->6)]-alpha-D-Man-(1->6)]-beta-D-Man-(1->4)-beta-D-GlcNAc-(1->4)-alpha-D-GlcNAc-diphospho-di-trans,poly-cis-dolichol + a di-trans,poly-cis-dolichyl phosphate + H(+) [RHEA:29543]
  Location: Endoplasmic reticulum membrane; Multi-pass membrane protein
  Evidence for the pathway: by similarity
Member: GDP-Man:Man(3)GlcNAc(2)-PP-Dol alpha-1,2-mannosyltransferase, gene ALG11 (DEHA2C03982g), UniProt Q6BVB2, EC 2.4.1.131
  an alpha-D-Man-(1->3)-[alpha-D-Man-(1->6)]-beta-D-Man-(1->4)-beta-D-GlcNAc-(1->4)-alpha-D-GlcNAc-diphospho-di-trans,poly-cis-dolichol + 2 GDP-alpha-D-mannose => an alpha-D-Man-(1->2)-alpha-D-Man-(1->2)-alpha-D-Man-(1->3)-[alpha-D-Man-(1->6)]-beta-D-Man-(1->4)-beta-D-GlcNAc-(1->4)-alpha-D-GlcNAc-diphospho-di-trans,poly-cis-dolichol + 2 GDP + 2 H(+) [RHEA:29523]
  Location: Endoplasmic reticulum membrane; Single-pass membrane protein
  Evidence for the pathway: by similarity
Member: Alpha-1,3/1,6-mannosyltransferase ALG2, gene ALG2 (DEHA2C04158g), UniProt Q6BVA4, EC 2.4.1.132, 2.4.1.257
  a beta-D-Man-(1->4)-beta-D-GlcNAc-(1->4)-alpha-D-GlcNAc-diphospho-di-trans,poly-cis-dolichol + GDP-alpha-D-mannose => an alpha-D-Man-(1->3)-beta-D-Man-(1->4)-beta-D-GlcNAc-(1->4)-alpha-D-GlcNAc-diphospho-di-trans,poly-cis-dolichol + GDP + H(+) [RHEA:29515]
  an alpha-D-Man-(1->3)-beta-D-Man-(1->4)-beta-D-GlcNAc-(1->4)-alpha-D-GlcNAc-diphospho-di-trans,poly-cis-dolichol + GDP-alpha-D-mannose => an alpha-D-Man-(1->3)-[alpha-D-Man-(1->6)]-beta-D-Man-(1->4)-beta-D-GlcNAc-(1->4)-alpha-D-GlcNAc-diphospho-di-trans,poly-cis-dolichol + GDP + H(+) [RHEA:29519]
  Location: Endoplasmic reticulum membrane; Multi-pass membrane protein
  Evidence for the pathway: by similarity
Member: Dol-P-Man:Man(5)GlcNAc(2)-PP-Dol alpha-1,3-mannosyltransferase, gene ALG3 (DEHA2A05940g), UniProt Q6BYY8, EC 2.4.1.258
  an alpha-D-Man-(1->2)-alpha-D-Man-(1->2)-alpha-D-Man-(1->3)-[alpha-D-Man-(1->6)]-beta-D-Man-(1->4)-beta-D-GlcNAc-(1->4)-alpha-D-GlcNAc-diphospho-di-trans,poly-cis-dolichol + a di-trans,poly-cis-dolichyl beta-D-mannosyl phosphate => an alpha-D-Man-(1->2)-alpha-D-Man-(1->2)-alpha-D-Man-(1->3)-[alpha-D-Man-(1->3)-alpha-D-Man-(1->6)]-beta-D-Man-(1->4)-beta-D-GlcNAc-(1->4)-alpha-D-GlcNAc-diphospho-di-trans,poly-cis-dolichol + a di-trans,poly-cis-dolichyl phosphate + H(+) [RHEA:29527]
  Location: Endoplasmic reticulum membrane; Multi-pass membrane protein
  Function: Dol-P-Man:Man(5)GlcNAc(2)-PP-Dol alpha-1,3-mannosyltransferase that operates in the biosynthetic pathway of dolichol-linked oligosaccharides, the glycan precursors employed in protein asparagine (N)-glycosylation. The assembly of dolichol-linked oligosaccharides begins on the cytosolic side of the endoplasmic reticulum membrane and finishes in its lumen. The sequential addition of sugars to dolichol pyrophosphate produces dolichol-linked oligosaccharides containing fourteen sugars, including two GlcNAcs, nine mannoses and three glucoses. Once assembled, the oligosaccharide is transferred from the lipid to nascent proteins by oligosaccharyltransferases. In the lumen of the endoplasmic reticulum, adds the first dolichyl beta-D-mannosyl phosphate derived mannose in an alpha-1,3 linkage to Man(5)GlcNAc(2)-PP-dolichol to produce Man(6)GlcNAc(2)-PP-dolichol.
  Evidence for the pathway: by similarity
Member: Dolichyl pyrophosphate Glc1Man9GlcNAc2 alpha-1,3-glucosyltransferase, gene ALG8 (DEHA2D17028g), UniProt Q6BRE5, EC 2.4.1.265
  an alpha-D-Glc-(1->3)-alpha-D-Man-(1->2)-alpha-D-Man-(1->2)-alpha-D-Man-(1->3)-[alpha-D-Man-(1->2)-alpha-D-Man-(1->3)-[alpha-D-Man-(1->2)-alpha-D-Man-(1->6)]-alpha-D-Man-(1->6)]-beta-D-Man-(1->4)-beta-D-GlcNAc-(1->4)-alpha-D-GlcNAc-diphospho-di-trans,poly-cis-dolichol + a di-trans,poly-cis-dolichyl beta-D-glucosyl phosphate => an alpha-D-Glc-(1->3)-alpha-D-Glc-(1->3)-alpha-D-Man-(1->2)-alpha-D-Man-(1->2)-alpha-D-Man-(1->3)-[alpha-D-Man-(1->2)-alpha-D-Man-(1->3)-[alpha-D-Man-(1->2)-alpha-D-Man-(1->6)]-alpha-D-Man-(1->6)]-beta-D-Man-(1->4)-beta-D-GlcNAc-(1->4)-alpha-D-GlcNAc-diphospho-di-trans,poly-cis-dolichol + a di-trans,poly-cis-dolichyl phosphate + H(+) [RHEA:31307]
  Location: Endoplasmic reticulum membrane; Multi-pass membrane protein
  Evidence for the pathway: by similarity

Pathway: protein glycosylation (protein modification) in Debaryomyces hansenii (strain ATCC 36239 / CBS 767 / BCRC 21394 / JCM 1990 / NBRC 0083 / IGC 2968) (Yeast) (Torulaspora hansenii).
